cyproconazole
Homo sapiens, Comparative Toxicogenomics Database, MeSH C093628

Cyproconazole results in decreased expression of mRNA:
- ABCB1, ACAA1, ACADS, APOA5, CD24, CP, CYP2C19, CYP2D6, EPX, FMO2, HAVCR1, HOXA3, INHBE, SLC51A, SREBF1 (PMID 39207506)
- ABCA1, ABCB11, ACAT2, CYP27A1, CYP3A4, INSIG1 (PMID 38953992)
- ACTN1, BCAR1, CAV1, MET, RHOC, RND3 (PMID 26238599)
- CYP2E1, CYP7A1, FASN, SULT1B1 (PMID 29995386)

Cyproconazole results in increased expression of mRNA:
- ACAT2, ANGPTL4, CCND1, CD44, CDKN1A, EP300, G6PD, GADD45A, GPX2, HMOX1, IGFBP1, NQO1, ODC1, SPP1, UCHL1 (PMID 39207506)
- CYP1A2, CYP3A4, CYP3A7, NR1I2, SCD (PMID 29995386)
- CCL20 (PMID 38953992)
- CYP1A1 (PMID 29294346)
- CYP2B6 (PMID 28058446)
- POR (PMID 38117326)
- RAC2 (PMID 26238599)

Cyproconazole results in decreased expression of protein:
- ACOX1, ALDH1A1, CYP2A6, FASN, GPD1, HAAO, KHK, MAPK3, MTTP, UGT2B7 (PMID 29995386)

Cyproconazole results in increased expression of protein:
- CYP1A1, CYP1A2, CYP2E1 (PMID 33150952)
- CYP2B6, CYP3A4 (PMID 29294346)
- CES2 (PMID 29995386)
- CYP2C19 (PMID 32194361)

Cyproconazole results in decreased activity of protein:
- CYP2C9 (PMID 21251949)
- CYP51A1 (PMID 16989930)

Cyproconazole binds to protein alternative form:
- CYP2C9 (PMID 29621561)

Cyproconazole results in increased phosphorylation of protein:
- EIF4B (PMID 39207506)

Cyproconazole affects the cleavage of protein:
- PARP1 (PMID 39207506)

Interactions in context:
- [NR1I2 protein co-treated with NR1I3 protein] affects the reaction [cyproconazole results in increased expression of ABCC3 mRNA] (PMID 28058446)
- [NR1I2 protein co-treated with NR1I3 protein] affects the reaction [cyproconazole results in increased expression of ABCC3 protein] (PMID 28058446)
- [NR1I2 protein co-treated with NR1I3 protein] affects the reaction [cyproconazole results in increased expression of AHR mRNA] (PMID 28058446)
- [NR1I2 protein co-treated with NR1I3 protein] affects the reaction [cyproconazole results in increased expression of CD36 mRNA] (PMID 28058446)
- [NR1I2 protein co-treated with NR1I3 protein] affects the reaction [cyproconazole results in increased expression of CDKN1A mRNA] (PMID 28058446)
- [prochloraz co-treated with epoxiconazole co-treated with cyproconazole] results in increased expression of CYP19A1 mRNA (PMID 25233012)
- [cyproconazole co-treated with azoxystrobin] results in increased expression of CYP1A1 mRNA (PMID 29294346)
- [NR1I2 protein co-treated with NR1I3 protein] affects the reaction [cyproconazole results in increased expression of CYP2B10 protein] (PMID 28058446)
- [NR1I3 protein co-treated with NR1I2 protein] affects the reaction [cyproconazole results in increased expression of CYP2B10 mRNA] (PMID 28058446)
- [cyproconazole co-treated with azoxystrobin] results in increased expression of CYP2B6 protein (PMID 29294346)
- [Amiodarone co-treated with Benzoic Acid co-treated with cyproconazole co-treated with flusilazole co-treated with enilconazole co-treated with prochloraz co-treated with propiconazole co-treated with tebuconazole] results in increased expression of CYP3A4 protein (PMID 34273450)
- [azoxystrobin co-treated with cyproconazole] results in increased expression of CYP3A4 protein (PMID 29294346)
- [cyproconazole co-treated with azoxystrobin] results in increased expression of CYP3A4 mRNA (PMID 29294346)

Effects on cell and tissue processes:
- cyproconazole affects androgen receptor signaling pathway, in Cell Line (PMID 39365753)
- cyproconazole results in decreased ATP biosynthetic process, in Liver, Cell Line (PMID 29995386)
- [NR1I2 protein co-treated with NR1I3 protein] inhibits the reaction [cyproconazole results in increased cell population proliferation], in Liver (PMID 28058446)
- cyproconazole affects intracellular estrogen receptor signaling pathway, in Cell Line (PMID 39365753)
- [NR1I2 protein co-treated with NR1I3 protein] inhibits the reaction [cyproconazole results in increased lipid biosynthetic process], in Liver (PMID 28058446)
- cyproconazole results in decreased neural crest cell migration, in Neural Stem Cells, Cell Line (PMID 26238599)
- cyproconazole affects regulation of steroid biosynthetic process, in Adrenal Cortex, Cell Line, Tumor (PMID 26781511)
- cyproconazole results in increased triglyceride biosynthetic process, in Liver, Cell Line (PMID 29995386)
- [Amiodarone co-treated with Benzoic Acid co-treated with cyproconazole co-treated with flusilazole co-treated with enilconazole co-treated with prochloraz co-treated with propiconazole co-treated with tebuconazole] affects triglyceride metabolic process, in Liver, Cell Line, Tumor (PMID 34273450)
- [[Amiodarone co-treated with Benzoic Acid co-treated with cyproconazole co-treated with flusilazole co-treated with enilconazole co-treated with prochloraz co-treated with propiconazole co-treated with tebuconazole] affects triglyceride metabolic process] which results in increased abundance of Triglycerides, in Liver, Cell Line, Tumor (PMID 34273450)
- cyproconazole affects triglyceride metabolic process, in Hepatocytes, Cell Line (PMID 32123961)
- cyproconazole affects triglyceride metabolic process, in Liver, Cell Line, Tumor (PMID 32810590, 34273450)
- [cyproconazole affects triglyceride metabolic process] which results in increased abundance of Triglycerides, in Hepatocytes, Cell Line (PMID 32123961)
- [cyproconazole affects triglyceride metabolic process] which results in increased abundance of Triglycerides, in Liver, Cell Line, Tumor (PMID 32810590, 34273450)
